Relations of Homo sapiens ACTL10 in Comparative Toxicogenomics Database, through Pathway Commons

ACTL10 is affected by N-Nitrosopyrrolidine [PMID 32234424]; O-methyleugenol [PMID 32234424]; Resveratrol [PMID 23557933]; aristolochic acid A [PMID 33212167]; cordycepin [PMID 34858524]; sodium arsenite [PMID 34032870]; sunitinib [PMID 31533062]; valproic acid [PMID 29154799].